Candidate Homo sapiens genes, from OCR of the figure and alias matching: C2, PTEN, PTK6, CREB1, SRC, PDK1, TSC2, TSC1, DEPTOR

Caption: (A) Schematic outline of PTEN protein domains. (B) PTEN possesses dual activity as a protein phosphatase and a lipid phosphatase that opposes the AKT pathway, among others
Paper: The Roles of PTEN in Melanoma Suppression. Gennie L. Parkman, et al. Pigment Cell Melanoma Res. 2025 Sep 21;38(5). PMC12451098, F1
Pathway figure: Schematic outline of PTEN protein domains
